Reaction: S-adenosyl-L-homocysteine (MNXM1102167) + palmatine (MNXM1849) + H(+) (MNXM1) = (S)-S-adenosyl-L-methionine (MNXM1363766) + columbamine (MNXM1818)
Mass and charge balanced.
Compounds:
- S-adenosyl-L-homocysteine (MNXM1102167; chebi:57856), C14H20N6O5S, charge 0, SMILES NC1=NC=NC2=C1N=CN2[C@@H]1O[C@H](CSCC[C@H]([NH3+])C(=O)[O-])[C@@H](O)[C@H]1O
- palmatine (MNXM1849; chebi:16096), C21H22NO4, charge 1, SMILES COC1=CC2=C(C=C1OC)C1=[N+](C=C3C(=C1)C=CC(OC)=C3OC)CC2
- H(+) (MNXM1; mnx:PROTON), H, charge 1, SMILES [H+]
- (S)-S-adenosyl-L-methionine (MNXM1363766; chebi:142094), C15H23N6O5S, charge 1, SMILES C[S@@+](CC[C@H]([NH3+])C(=O)[O-])C[C@H]1O[C@@H](N2C=NC3=C2N=CN=C3N)[C@H](O)[C@@H]1O
- columbamine (MNXM1818; chebi:15920), C20H20NO4, charge 1, SMILES COC1=CC2=C(C=C1O)C1=CC3=CC=C(OC)C(OC)=C3C=[N+]1CC2

The same reaction in each source database:
- SABIO-RK: S-Adenosyl-L-methionine + Columbamine = S-Adenosyl-L-homocysteine + Palmatine

Names: columbamine O-methyltransferase
EC numbers: 2.1.1.118 (columbamine O-methyltransferase)
Source identifiers: SABIO-RK 3482
MetaNetX MNXR195732
